IL2RB: innate immunity interactions
Curated in InnateDB. Organism: Homo sapiens.

Complex of 3 interactors (physical association). isothermal titration calorimetry, PMID 15178252
Complex of 3 interactors (physical association). protein cross-linking with a bifunctional reagent, kidney cell line, PMID 8026467
Complex of 3 interactors (physical association). protein cross-linking with a bifunctional reagent, natural killer cell, acute lymphoblastic leukemia cell line, PMID 8568232
Complex of 4 interactors (physical association). isothermal titration calorimetry, PMID 15178252; protein cross-linking with a bifunctional reagent, blast cell, PMID 8568232
IL2RB interacts with CISH (physical association; CISH dna). anti bait coimmunoprecipitation, lymphocyte, PMID 10514520; affinity chromatography technology, PMID 10514520
IL2RB interacts with Cish (physical association). anti bait coimmunoprecipitation, PMID 10514520
IL2RB interacts with IL15 (physical association). biochemical, leukocyte, PMID 8178155
IL2RB interacts with IL2 (physical association). competition binding, natural killer cell, acute lymphoblastic leukemia cell line, PMID 1940342; coimmunoprecipitation, T cell, leukemia cell line, PMID 1940342; protein cross-linking with a bifunctional reagent, T cell, PMID 3095922; anti bait coimmunoprecipitation, lymphocyte, PMID 3095922; protein cross-linking with a bifunctional reagent, natural killer cell, acute lymphoblastic leukemia cell line, PMID 3098894; isothermal titration calorimetry, PMID 15178252
IL2RB interacts with IL2RA (physical association). biophysical, PMID 8006584; anti bait coimmunoprecipitation, PMID 1545122; isothermal titration calorimetry, PMID 15178252
IL2RB interacts with IL2RG (physical association). anti bait coimmunoprecipitation, T cell, PMID 1545122; anti bait coimmunoprecipitation, fibroblast, kidney, PMID 8026467; anti bait coimmunoprecipitation, natural killer cell, acute lymphoblastic leukemia cell line, PMID 7681595
IL2RB interacts with JAK1 (physical association). experimental interaction detection, PMID 7973658; pull down, B cell, plasmacytoma cell line, PMID 12133952; affinity chromatography technology, PMID 9774657; affinity chromatography technology, PMID 9553136; affinity chromatography technology, PMID 7973659; affinity chromatography technology, PMID 7973658; affinity chromatography technology, PMID 8041779
IL2RB interacts with RAF1 (physical association). coimmunoprecipitation, peripheral blood mononuclear cell, PMID 1639773
IL2RB interacts with STAT4 (physical association; IL2RB dna). chromatin immunoprecipitation assay, T cell, PMID 21516110
IL2RB interacts with STAT5A (physical association; IL2RB dna). chromatin immunoprecipitation assay, T cell, PMID 21516110
IL2RB interacts with STAT5B (physical association; IL2RB dna). chromatin immunoprecipitation assay, T cell, PMID 21516110
IL2RB interacts with VCP (physical association). anti bait coimmunoprecipitation, natural killer cell, acute lymphoblastic leukemia cell line, PMID 11086075
IL2RB physically interacts with JAK1 (physical interaction). coimmunoprecipitation, acute lymphoblastic leukemia cell line, PMID 8041779; coimmunoprecipitation, T-helper cell, PMID 7973657; coimmunoprecipitation, T cell, chronic lymphocytic leukemia cell, PMID 10373548; pull down, PMID 12133952; affinity chromatography technology, PMID 12133952
IL2RB physically interacts with JAK3 (physical interaction). coimmunoprecipitation, T cell, PMID 7973657
IL2RB physically interacts with PTPN6 (physical interaction). coimmunoprecipitation, acute lymphoblastic leukemia cell line, PMID 9520455
IL2RB physically interacts with SOCS3 (physical interaction). gst pull down, T cell, chronic lymphocytic leukemia cell, PMID 10373548; pull down, PMID 10373548
IL2RB physically interacts with Shc1 (physical interaction). coimmunoprecipitation, lymphocyte, bone marrow cell line, PMID 8700888
Phosphorylation of IL2RB by Jak1 (phosphorylation; Jak1 as enzyme, IL2RB as enzyme target). protein kinase assay, epithelial cell, cervical cancer cell line, PMID 8700888